References for The Fe2+-Transporting Octapeptide, SGYGYGYG (SGYGYGYG) Family (TC 1.D.323)
============================================================

Jin, Z., L. Dang, Y. Li, C. Feng, X. Song, Z. Wei, J. Liu, H. Wang, and Y. Zhang. (2025). Purification, identification, and screening of a multifunctional octapeptide from glutelin-2 hydrolysates: restraining mechanisms to Keap1 and ACE, stability, and ferrous-transport efficiency. Front Nutr 12: 1571161.
Li, Y., Y. Yang, C. Feng, J. Liu, J. Wang, and L. Wang. (2025). Identification, In Silico Screening, Inhibition Mechanisms to Keap1 and Angiotensin-I-Converting Enzyme, and Ferrous-Transport Capacity of a Multifunctional Octapeptide from Camellia oleifera Globulin. Plant Foods Hum Nutr 80: 109.